Pro-tRNA(Pro)
Type: small molecule
Organism: Homo sapiens
Identifier: CHEBI:29154

Curated causal relations that act on it:
Multiaminoacyl-tRNA synthetase (complex: EEF1E1, EPRS1, DARS1, IARS1, QARS1, RARS1, MARS1, AIMP1, AIMP2, KARS1, LARS1) up-regulates the quantity of Pro-tRNA(Pro) (small molecule) by chemical modification.
  Evidence (PMID 28271488; Homo sapiens): Aminoacyl-tRNA synthetases (AARSs) are essential enzymes that specifically aminoacylate one tRNA molecule by the cognate amino acid. In mammals, nine synthetases, those specific for amino acids Arg, Asp, Gln, Glu, Ile, Leu, Lys, Met and Pro, associate into a multi-aminoacyl-tRNA synthetase complex, an association which is believed to play a key role in the cellular organization of translation, but also in the regulation of the translational and nontranslational functions of these enzymes.

proline (small molecule) up-regulates the quantity of Pro-tRNA(Pro) (small molecule) as its precursor.
  Evidence (PMID 28271488; Homo sapiens): Aminoacyl-tRNA synthetases (AARSs) are essential enzymes that specifically aminoacylate one tRNA molecule by the cognate amino acid. In mammals, nine synthetases, those specific for amino acids Arg, Asp, Gln, Glu, Ile, Leu, Lys, Met and Pro, associate into a multi-aminoacyl-tRNA synthetase complex, an association which is believed to play a key role in the cellular organization of translation, but also in the regulation of the translational and nontranslational functions of these enzymes.

tRNA(Pro) (small molecule) up-regulates the quantity of Pro-tRNA(Pro) (small molecule) as its precursor.
  Evidence (PMID 28271488; Homo sapiens): Aminoacyl-tRNA synthetases (AARSs) are essential enzymes that specifically aminoacylate one tRNA molecule by the cognate amino acid. In mammals, nine synthetases, those specific for amino acids Arg, Asp, Gln, Glu, Ile, Leu, Lys, Met and Pro, associate into a multi-aminoacyl-tRNA synthetase complex, an association which is believed to play a key role in the cellular organization of translation, but also in the regulation of the translational and nontranslational functions of these enzymes.

EEF1A1 (Elongation factor 1-alpha 1) up-regulates Pro-tRNA(Pro) (small molecule) by relocalization.
  Evidence (PMID 23699257; Homo sapiens): During protein synthesis, eEF1A binds to and delivers aminoacylated tRNAs (aa-tRNAs) to the elongating ribosome (Fig. 1). GTP bound to eEF1A is hydrolyzed upon codon-anticodon match between an aa-tRNA in the A site of the ribosome and mRNA bound to the ribosome.

EEF1A1P5 (Putative elongation factor 1-alpha-like 3) up-regulates Pro-tRNA(Pro) (small molecule) by relocalization.
  Evidence (PMID 23699257; Homo sapiens): During protein synthesis, eEF1A binds to and delivers aminoacylated tRNAs (aa-tRNAs) to the elongating ribosome (Fig. 1). GTP bound to eEF1A is hydrolyzed upon codon-anticodon match between an aa-tRNA in the A site of the ribosome and mRNA bound to the ribosome.

EEF1A2 (Elongation factor 1-alpha 2) up-regulates Pro-tRNA(Pro) (small molecule) by relocalization.
  Evidence (PMID 23699257; Homo sapiens): During protein synthesis, eEF1A binds to and delivers aminoacylated tRNAs (aa-tRNAs) to the elongating ribosome (Fig. 1). GTP bound to eEF1A is hydrolyzed upon codon-anticodon match between an aa-tRNA in the A site of the ribosome and mRNA bound to the ribosome.